Sphingolipids in multiple sclerosis
Sphingolipids in multiple sclerosis. Arundhati Jana, et al. Neuromolecular Med. ;12(4):351-361. PMC2987401, Fig. 1

Oxidative stress-inducing agents directly activate the NSMase-ceramide pathway. On the other hand, NGF requires p75NTR while TNFα and Ca2+ use the phospholipase (PLA2) – arachidonic acid (AA) pathway to activate NSMase in oligodendrocytes.
